alpha helical protein insertion into mitochondrial outer membrane (GO:7770059)
Organism: Schizosaccharomyces pombe
Type: Gene Ontology causal activity model
Gene products: SPAC4H3.01, SPBC3E7.11c, atg43, fis1, fun14, fzo1, gem1, mim1, mim2, mom14, msp1, pth2, tcd1, tom20, tom5, tom6, tom7, tom70, ugo1

Activities:
1. protein carrier activity, enabled by SPAC4H3.01 [PMID 23959800]
   input: mim1 [PMID 23959800]
   occurs in: cytosol [GO_REF:0000033, PMID 16823372]
   part of: protein insertion into mitochondrial outer membrane [GO_REF:0000024]
   provides input for step 4 (MIM complex membrane insertase activity) [PMID 23959800]; step 3 (tom70 signal sequence receptor activity) [PMID 23959800]
2. protein carrier activity, enabled by SPBC3E7.11c [PMID 23959800]
   input: mim1 [PMID 23959800]
   occurs in: cytosol [GO_REF:0000033, PMID 16823372]
   part of: protein insertion into mitochondrial outer membrane [GO_REF:0000024]
   directly positively regulates (+) step 4 (MIM complex membrane insertase activity) [PMID 23959800]
   provides input for step 3 (tom70 signal sequence receptor activity) [PMID 23959800]
3. signal sequence receptor activity, enabled by tom70 [GO_REF:0000024]
   occurs in: mitochondrial outer membrane [GO_REF:0000033]
   part of: alpha helical protein insertion into mitochondrial outer membrane [PMID 21825074]
   is causally upstream of, positive effect (+) step 4 (MIM complex membrane insertase activity) [GO_REF:0000015]
4. membrane insertase activity, enabled by MIM complex (made of mim1, mim2) [PMID 33138913]
   input: atg43 [PMID 33138913]; tom70 [PMID 32348752]; tom20 [PMID 32348752]; tom5 [PMID 32348752]; tom6 [PMID 32348752]; tom7 [PMID 32348752]; ugo1 [PMID 32348752]; fzo1 [PMID 32348752]; mom14 [PMID 32348752]; fun14 [PMID 32348752]; msp1 [PMID 32348752]; pth2 [PMID 32348752]; tcd1 [PMID 32348752]; gem1 [PMID 32348752]; fis1 [PMID 32348752]; mim1 [PMID 23959800]
   occurs in: mitochondrial outer membrane [GO_REF:0000111]
   part of: alpha helical protein insertion into mitochondrial outer membrane [PMID 33138913]